Equation: cucurbitadienol + 2 reduced [NADPH--hemoprotein reductase] + 2 O2 = 11-oxocucurbitadienol + 2 oxidized [NADPH--hemoprotein reductase] + 3 H2O + 2 H(+)
Participants:
- cucurbitadienol: CHEBI:62456; formula C30H50O, charge 0; SMILES CC(C)=CCC[C@@H](C)[C@H]1CC[C@@]2(C)[C@@H]3CC=C4[C@@H](CC[C@H](O)C4(C)C)[C@]3(C)CC[C@]12C
- 2 x reduced [NADPH--hemoprotein reductase]: GENERIC:11964; reactive part FMNH2 (CHEBI:57618)
- 2 x O2 [dioxygen]: CHEBI:15379; formula O2, charge 0; SMILES O=O
- 11-oxocucurbitadienol: CHEBI:138973; formula C30H48O2, charge 0; SMILES CC(C)=CCC[C@@H](C)[C@H]1CC[C@@]2(C)[C@@H]3CC=C4[C@@H](CC[C@H](O)C4(C)C)[C@]3(C)C(=O)C[C@]12C
- 2 x oxidized [NADPH--hemoprotein reductase]: GENERIC:11965; reactive part FMN (CHEBI:58210)
- 2 x H(+) [hydron]: CHEBI:15378; formula H, charge 1; SMILES [H+]
- 3 x H2O [water]: CHEBI:15377; formula H2O, charge 0; SMILES O
Reaction SMILES (left to right): [H][C@@]12C/C=C3/C(C)(C)[C@@H](O)CC[C@@]3([H])[C@]1(C)CC[C@@]1(C)[C@@]2(C)CC[C@]1([H])[C@H](C)CCC=C(C)C.CC1=C(C)C=C2C(=C1)NC1=C(NC(=O)NC1=O)N2C[C@H](O)[C@H](O)[C@H](O)COP(=O)([O-])[O-].CC1=C(C)C=C2C(=C1)NC1=C(NC(=O)NC1=O)N2C[C@H](O)[C@H](O)[C@H](O)COP(=O)([O-])[O-].O=O.O=O>>[H][C@@]12C/C=C3/C(C)(C)[C@@H](O)CC[C@@]3([H])[C@]1(C)C(=O)C[C@@]1(C)[C@@]2(C)CC[C@]1([H])[C@H](C)CCC=C(C)C.CC1=C(C)C=C2C(=C1)/N=C1/C(=O)[N-]C(=O)N=C1N2C[C@H](O)[C@H](O)[C@H](O)COP(=O)([O-])[O-].CC1=C(C)C=C2C(=C1)/N=C1/C(=O)[N-]C(=O)N=C1N2C[C@H](O)[C@H](O)[C@H](O)COP(=O)([O-])[O-].[H]O[H].[H]O[H].[H]O[H].[H+].[H+]
Status: approved, chemically balanced.

Enzymes curated in Swiss-Prot (1 proteins, 1 organisms):
- Siraitia grosvenorii (Monk's fruit) (Momordica grosvenorii): CYP87D18 (K7NBR2; physiological direction left-to-right; experimental; PMID:26903528)

Literature: PMID:26903528

Enzyme classification: EC 1.14.14.71, cucurbitadienol 11-hydroxylase
Cross-references: MetaCyc RXN-18955; KEGG R12007
Comment: Multi-step reaction: RHEA:55512 + RHEA:55516
Rhea entry RHEA:55508.
